ModelSEED biochemistry: compounds

C32 beta-D-mannosyl phosphomycoketide (cpd34105): formula C38H76O9P, charge -1, mass 707.987; SMILES CCCCCCC[C@H](C)CCC[C@H](C)CCC[C@H](C)CCC[C@H](C)CCC[C@H](C)CCCOP(=O)([O-])O[C@H]1O[C@H](CO)[C@@H](O)[C@H](O)[C@@H]1O; InChIKey BWDAWKXFHWFXEQ-ICHHDKBFSA-M; synonyms beta-D-mannosyl C32-phosphomycoketide; MetaCyc CPD-18603; reaction: GDP-mannose + C32-phosphomycoketide <=> GDP + C32 beta-D-mannosyl phosphomycoketide (rxn41114)
sulfachloropyridazine (cpd34109): formula C10H8ClN4O2S, charge -1, mass 284.72; SMILES Nc1ccc(S(=O)(=O)[N-]c2ccc(Cl)nn2)cc1; InChIKey LUOZYWWASQSXMJ-UHFFFAOYSA-N; MetaCyc CPD-21029
kaempferol 3-O-(3",6"-O-di-p-coumaroyl)-glucoside (cpd34110): formula C39H31O15, charge -1, mass 740.673; SMILES O=C(/C=C/c1ccc(O)cc1)OC[C@H]1O[C@@H](Oc2c(-c3ccc(O)cc3)oc3cc([O-])cc(O)c3c2=O)[C@H](O)[C@@H](OC(=O)/C=C/c2ccc(O)cc2)[C@@H]1O; InChIKey NFSCOXCDAAETPI-WSLAOOLZSA-M; synonyms kaempferol 3-O-(3",6"-O-di-4-coumaroyl)-glucoside; MetaCyc CPD-14982; reaction: 4-Coumaroyl-CoA + Tribuloside <=> CoA + kaempferol 3-O-(3",6"-O-di-p-coumaroyl)-glucoside (rxn43487)
mycosporine-glycine-alanine (cpd34111): formula C13H18N2O7, charge -2, mass 314.294; SMILES COC1=C(NCC(=O)[O-])C[C@@](O)(CO)C/C1=N\[C@@H](C)C(=O)[O-]; InChIKey UEJOFXGVYHZSGN-ZYQCRQONSA-L; MetaCyc CPD-18784
(3R)-3,4-dihydroxybutanal (cpd34112): formula C4H8O3, charge 0, mass 104.105; SMILES O=CC[C@@H](O)CO; InChIKey CQSYGAZTCJHVFE-SCSAIBSYSA-N; synonyms D-3,4-dihydroxybutanal; MetaCyc CPD0-2582; reaction: NADP + 1,3,4-butanetriol <=> NADPH + H+ + (3R)-3,4-dihydroxybutanal (rxn47667)
3,3'-disulfanediyldipropannoate (cpd34114): formula C6H8O4S2, charge -2, mass 208.247; SMILES O=C([O-])CCSSCCC(=O)[O-]; InChIKey YCLSOMLVSHPPFV-UHFFFAOYSA-L; synonyms 3,3'-disulfanediyldipropanoate; 3,3'-dithiodipropanoate; 3,3'-dithiodipropionate; 3,3'-dithiodipropionic acid; MetaCyc CPD-16586; reaction: NAD + 2 3-mercaptopropanoic acid <=> NADH + H+ + 3,3'-disulfanediyldipropannoate (rxn40984)
sucrose 3-lauroyl-4-isovaleroyl-3'-isobutyrate (cpd34118): formula C33H58O14, charge 0, mass 678.813; SMILES CCCCCCCCCCCC(=O)O[C@@H]1[C@@H](O)[C@@H](O[C@]2(CO)O[C@H](CO)[C@@H](O)[C@@H]2OC(=O)C(C)C)O[C@H](CO)[C@H]1OC(=O)CC(C)C; InChIKey BBEFLKRIFVIFJA-JLHPCIOUSA-N; synonyms 3-dodecanoyl-3'-isobutanoyl-4-(3-methylbutanoyl)sucrose; 3-lauryl-3'-isobutanoyl-4-(isovaleryl)sucrose; MetaCyc CPD-19131; reaction: Isobutyryl-CoA + sucrose-3-lauroyl-4-isovalerate <=> CoA + sucrose 3-lauroyl-4-isovaleroyl-3'-isobutyrate (rxn58534)
alpha-D-fructopyranose 1-phosphate (cpd34120): formula C6H11O9P, charge -2, mass 258.121; SMILES O=P([O-])([O-])OC[C@]1(O)OC[C@@H](O)[C@@H](O)[C@@H]1O; InChIKey HXRNACQBNUPKDX-ZXXMMSQZSA-L; MetaCyc CPD-16156
pinobanksin 7-O-glucoside (cpd34121): formula C21H22O10, charge 0, mass 434.399; SMILES O=C1c2c(O)cc(O[C@@H]3O[C@H](CO)[C@@H](O)[C@H](O)[C@H]3O)cc2O[C@H](c2ccccc2)[C@H]1O; InChIKey VJHFYCIZYFWLSS-JUIPTLLLSA-N; synonyms pinobanksin 7-glucoside; MetaCyc CPD-14973
3,5-dioxoheptanedioate (cpd34122): formula C7H6O6, charge -2, mass 186.121; SMILES O=C([O-])CC(=O)CC(=O)CC(=O)[O-]; InChIKey MQVNXXMEUPWJJI-UHFFFAOYSA-L; MetaCyc CPD-19214
leucomelone (cpd34123): formula C18H11O7, charge -1, mass 340.289; SMILES O=C1C(O)=C(c2ccc(O)c(O)c2)C(=O)C([O-])=C1c1ccc(O)cc1; InChIKey PNLQLFIVEMDDQE-UHFFFAOYSA-M; MetaCyc CPD-14620
mannopeptimycin (cpd34126): formula C58H86N12O26, charge 2, mass 1367.382; SMILES CC(C)CC(=O)O[C@@H]1[C@H](O)[C@@H](O[C@H]2[C@H](O)[C@H](O)[C@@H](Oc3ccc(C[C@H]4NC(=O)[C@H]([C@@H](C)c5ccccc5)NC(=O)CNC(=O)[C@H](CO)NC(=O)[C@@H]([C@@H](O)[C@@H]5CNC(=[NH2+])N5[C@H]5O[C@H](O)[C@@H](O)[C@H](O)[C@@H]5O)NC(=O)[C@H]([C@@H](O)[C@@H]5C[NH+]=C(N)N5)NC4=O)cc3)O[C@@H]2CO)O[C@H](CO)[C@H]1O; InChIKey HGEQEKWFMRZMKT-ONIHXMSRSA-P; MetaCyc CPD-15346
N-[(2S,5S)-5-(aminomethyl)-5-hydroxy-6-oxopiperidine-2-carbonyl]-L-threonine (cpd34127): formula C11H19N3O6, charge 0, mass 289.288; SMILES C[C@@H](O)[C@H](NC(=O)[C@@H]1CC[C@](O)(C[NH3+])C(=O)N1)C(=O)[O-]; InChIKey ZVGWGRIWDBHNIQ-WDOVLDDZSA-N; synonyms delta-tabtoxin; isotabtoxin; MetaCyc CPD-20752; reaction: beta-tabtoxin <=> N-[(2S,5S)-5-(aminomethyl)-5-hydroxy-6-oxopiperidine-2-carbonyl]-L-threonine (rxn45348)
nocamycin II (cpd34128): formula C26H34NO9, charge -1, mass 505.564; SMILES COC(=O)C1[C@@H](C)O[C@@]2(C)C[C@@H](O)C3OC12O[C@H]([C@H](C)/C=C(C)/C=C/C([O-])=C1\C(=O)CNC1=O)[C@H]3C; InChIKey XTFVSJHOEQKCEP-SEBXKRPUSA-M; MetaCyc CPD-18223
(3S)-(+)-asterisca-2(9),6-diene (cpd34129): formula C15H24, charge 0, mass 204.355; SMILES C/C1=C/CC[C@H](C)C2=C(C1)CC(C)(C)C2; InChIKey CXGSNSSJAGLQTG-DSDFTUOUSA-N; synonyms (4S,7Z)-2,2,4,8-tetramethyl-2,3,4,5,6,9-hexahydro-1H-cyclopenta[8]annulene; MetaCyc CPD-20081; ChEBI 137531; reaction: Farnesyldiphosphate => PPi + (3S)-(+)-asterisca-2(9),6-diene (rxn47170)
soyasapogenol A 3-O-beta-glucuronate (cpd34131): formula C36H57O10, charge -1, mass 649.84; SMILES CC1(C)C[C@H]2C3=CC[C@@H]4[C@@]5(C)CC[C@H](O[C@@H]6O[C@H](C(=O)[O-])[C@@H](O)[C@H](O)[C@H]6O)[C@](C)(CO)[C@@H]5CC[C@@]4(C)[C@]3(C)CC[C@@]2(C)[C@H](O)[C@@H]1O; InChIKey CZJIMKNMPZTDKL-KYCUXGCASA-M; MetaCyc CPD-15186; reaction: UDPglucuronate + Soyasapogenol A <=> UDP + H+ + soyasapogenol A 3-O-beta-glucuronate (rxn47913)
desmethylbassianin (cpd34132): formula C22H22NO5, charge -1, mass 379.412; SMILES CCC(C)/C=C/C=C/C=C/C(=O)c1c(O)c(-c2ccc(O)cc2)cn([O-])c1=O; InChIKey YMDWQXDSXRAAQW-WUJFNTSISA-N; MetaCyc CPD-17133; reaction: preDMB A => desmethylbassianin (rxn47808)
Oleuropein (cpd34133): formula C25H32O13, charge 0, mass 540.52; SMILES C/C=C1/[C@@H](O[C@@H]2O[C@H](CO)[C@@H](O)[C@H](O)[C@H]2O)OC=C(C(=O)OC)[C@H]1CC(=O)OCCc1ccc(O)c(O)c1; InChIKey RFWGABANNQMHMZ-PYQDGUMHSA-N; MetaCyc CPD-17784; reaction: H2O + Oleuropein => D-Glucose + methyl (2S,3E,4S)-4-{2-[2-(3,4-dihydroxyphenyl)ethoxy]-2-oxoethyl}-3-ethylidene-2-hydroxy-3,4-dihydro-2H-pyran-5-carboxylate (rxn43323)
4-methylphenyl adenosylcobamide (cpd34134): formula C70H98CoN16O18P, charge 0, mass 1541.544; SMILES CC1=C2[N]3[C@H]([C@H](CC(N)=O)[C@@]2(C)CCC(=O)NC[C@@H](C)OP(=O)([O-])O[C@H]2[C@@H](O)[C@@H](Oc4ccc(C)cc4)O[C@@H]2CO)[C@]2(C)[N+]4=C(C(C)=C5[N+]6=C(C=C7[N+](=C1[C@@H](CCC(N)=O)C7(C)C)[Co-2]364[CH2][C@H]1O[C@@H](n3cnc4c(N)ncnc43)[C@H](O)[C@@H]1O)[C@@H](CCC(N)=O)[C@]5(C)CC(N)=O)[C@@H](CCC(N)=O)[C@]2(C)CC(N)=O; InChIKey VYVYLEPQYRIAOE-WQIXFEILSA-N; synonyms 4-methylphenyl-Cobeta-adenosylcobamide; p-cresolyl adenosylcobamide; MetaCyc CPD-20842; reaction: H2O + 4-methylphenyl adenosylcobamide 5'-phosphate <=> Phosphate + 4-methylphenyl adenosylcobamide (rxn42500)
(-)-beta-barbatene (cpd34135): formula C15H24, charge 0, mass 204.355; SMILES C=C1CC[C@@]2(C)C[C@@H]1[C@@]1(C)CCC[C@@]21C; InChIKey RTONMYLSQISFQA-XQLPTFJDSA-N; MetaCyc CPD-20169
methotrexate tetra-L-glutamate (cpd34136): formula C35H39N11O14, charge -4, mass 836.75; SMILES CN(Cc1cnc2nc(=[NH2+])[nH]c(N)c2n1)c1ccc(C(=O)N[C@@H](CCC(=O)N[C@@H](CCC(=O)N[C@@H](CCC(=O)N[C@@H](CCC(=O)[O-])C(=O)[O-])C(=O)[O-])C(=O)[O-])C(=O)[O-])cc1; InChIKey UORBZCNWEGKEOP-CMOCDZPBSA-J; MetaCyc CPD-21140
2-cyano-4-nitrophenol (cpd34137): formula C7H3N2O3, charge -1, mass 164.12; SMILES N#Cc1cc([N+](=O)[O-])ccc1[O-]; InChIKey MPQNPFJBRPRBFF-UHFFFAOYSA-M; synonyms 2-hydroxy-5-nitrobenzonitrile; 4-nitro 2-cyanophenol; MetaCyc CPD-17753; reaction: 5-nitro benzisoxazole <=> H+ + 2-cyano-4-nitrophenol (rxn48213)
kanamycin A 2''-phosphate (cpd34138): formula C18H39N4O14P, charge 2, mass 566.498; SMILES [NH3+]C[C@H]1O[C@H](O[C@H]2[C@H](O)[C@@H](O[C@H]3O[C@H](CO)[C@@H](O)[C@H]([NH3+])[C@H]3OP(=O)([O-])[O-])[C@H]([NH3+])C[C@@H]2[NH3+])[C@H](O)[C@@H](O)[C@@H]1O; InChIKey BYDMXKGWWVIYQK-RNYPGETLSA-P; MetaCyc CPD-18046; reaction: GTP + Kanamycin A <=> GDP + H+ + kanamycin A 2''-phosphate (rxn40647)
2-benzoxazolinone (cpd34139): formula C7H5NO2, charge 0, mass 135.122; SMILES O=c1[nH]c2ccccc2o1; InChIKey ASSKVPFEZFQQNQ-UHFFFAOYSA-N; MetaCyc CPD-19393
5-N-acetylardeemin (cpd34141): formula C28H28N4O3, charge 0, mass 468.554; SMILES C=CC(C)(C)[C@@]12C[C@H]3c4nc5ccccc5c(=O)n4[C@H](C)C(=O)N3C1N(C(C)=O)c1ccccc12; InChIKey XTLQWSBGQKPGCF-DTCQQCFZSA-N; MetaCyc CPD-16986; reaction: Acetyl-CoA + ardeemin <=> CoA + 5-N-acetylardeemin (rxn45666)
6-methylheptanoyl-CoA (cpd34145): formula C29H46N7O17P3S, charge -4, mass 889.7; SMILES CC(C)CCCCC(=O)SCCNC(=O)CCNC(=O)[C@H](O)C(C)(C)COP(=O)([O-])OP(=O)([O-])OC[C@H]1O[C@@H](n2cnc3c(N)ncnc32)[C@H](O)[C@@H]1OP(=O)([O-])[O-]; InChIKey UDIJJOPTGLOQOK-CECATXLMSA-J; MetaCyc CPD-20280
15-aza-24-methylene-8,14-cholestadiene-3beta-ol (cpd34147): formula C28H45NO, charge 0, mass 411.67; SMILES C=C(CCC(C)C1CCN=C2C3=C(CC[C@@]21C)[C@@]1(C)CC[C@H](O)C[C@@H]1CC3)C(C)C; InChIKey JZFNKAMRJSGWIF-GQECOPKMSA-N; synonyms 15-azasterol; MetaCyc CPD-19567
[peptidyl-carrier protein] group (cpd34149): synonyms peptidyl-carrier protein; MetaCyc Peptidyl-Carrier-Protein-Group; reaction: 4 NADPH + 6 H+ + 6 Malonyl-CoA + CPD-12087 + Polyketide-ACP-Proteins + a D-alanyl-[D-alanyl carrier protein] + an S-adenosyl-L-methionine-[ S-adenosyl-L-methionyl-carrier protein] <=> 4 H2O + 4 NADP + 6 CoA + 6 CO2 + S-Adenosyl-homocysteine + 3 [peptidyl-carrier protein] group + leinamycin biosynthesis intermediate 1 (rxn59448)
(2S)-1-acetylazetidine-2-carboxylate (cpd34151): formula C6H8NO3, charge -1, mass 142.134; SMILES CC(=O)N1CC[C@H]1C(=O)[O-]; InChIKey KGMNLCHUEVFDHL-YFKPBYRVSA-M; MetaCyc CPD-20943; reaction: Acetyl-CoA + Azetidyl-2-carboxylic acid <=> CoA + H+ + (2S)-1-acetylazetidine-2-carboxylate (rxn46229)
ochrobactin B (cpd34153): formula C36H59N4O13, charge -3, mass 755.881; SMILES CCCCCCC/C=C/C(=O)N(O)CCCC[C@H](NC(=O)CC(O)(CC(=O)N[C@@H](CCCCN(O)C(=O)CCCCCCC)C(=O)[O-])C(=O)[O-])C(=O)[O-]; InChIKey KZEACDXUQDXNBD-DSWUTSPRSA-K; MetaCyc CPD-21040
(2R)-ibuprofenoyl-CoA (cpd34155): formula C34H48N7O17P3S, charge -4, mass 951.771; SMILES CC(C)Cc1ccc([C@@H](C)C(=O)SCCNC(=O)CCNC(=O)[C@H](O)C(C)(C)COP(=O)([O-])OP(=O)([O-])OC[C@H]2O[C@@H](n3cnc4c(N)ncnc43)[C@H](O)[C@@H]2OP(=O)([O-])[O-])cc1; InChIKey ZWOQHSZKILPKKA-NGSKWOHTSA-J; synonyms (2R)-ibuprofenoyl-coenzyme A; MetaCyc CPD-19078; ChEBI 146203; reaction: (2S)-ibuprofenoyl-CoA <=> (2R)-ibuprofenoyl-CoA (rxn55415)
andrimid (cpd34156): formula C27H33N3O5, charge 0, mass 479.575; SMILES C/C=C/C=C/C=C/C(=O)N[C@@H](CC(=O)N[C@H](C(=O)[C@@H]1C(=O)NC(=O)[C@H]1C)C(C)C)c1ccccc1; InChIKey OHDXGZAYYBMHCY-QSUIEZAASA-N; MetaCyc CPD-14670
10-oxo-delta-bilirubin (cpd34161): formula C33H32N4O7, charge -2, mass 596.638; SMILES C=CC1=C(C)C(=O)N/C1=C/c1[nH]c(C(=O)c2[nH]c(/C=C3/NC(=O)C(C)=C3CCC(=O)[O-])c(CCC(=O)[O-])c2C)c(C=C)c1C; InChIKey PKYGGJJSPHKEPX-GRMGBYEUSA-L; synonyms 3,7-bis(2-carboxyethyl)-2,8,12,17-tetramethyl-13,18-divinylbiladiene-ac-1,10,19(21H,24H)-trione; delta-staphylobilin; MetaCyc CPD-15534; reaction: 4 O2 + Heme + 2 H+ + 5 Donor-H2 <=> 4 H2O + Formaldehyde + Fe+2 + 5 Acceptor + 10-oxo-delta-bilirubin (rxn43821)
carfilzomib (cpd34163): formula C40H57N5O7, charge 0, mass 719.92; SMILES CC(C)C[C@H](NC(=O)[C@H](CCc1ccccc1)NC(=O)CN1CCOCC1)C(=O)N[C@@H](Cc1ccccc1)C(=O)N[C@@H](CC(C)C)C(=O)[C@@]1(C)CO1; InChIKey BLMPQMFVWMYDKT-NZTKNTHTSA-N; MetaCyc CPD-15327
4-(4-deoxy-alpha-L-threo-hex-4-enopyranosyluronic acid)-2-acetamido-2-deoxy-D-galactose (cpd34166): formula C14H20NO11, charge -1, mass 378.312; SMILES CC(=O)N[C@H]1C(O)O[C@H](CO)[C@H](O[C@@H]2OC(C(=O)[O-])=C[C@H](O)[C@H]2O)[C@@H]1O; InChIKey URUDPLVSVSVLMS-SQXQUMBFSA-M; synonyms 4-(4-deoxy-beta-D-gluc-4-enuronosyl)-N-acetyl-D-galactosamine; 4-deoxy-beta-D-gluc-4-enuronosyl-(1,4)-N-acetyl-D-galactosamine; 4-deoxy-delta4,5-beta-D-GlcAp-(1->4)-beta-D-GalNAc; MetaCyc CPD-17755; reaction: H2O + 4-(4-deoxy-alpha-L-threo-hex-4-enopyranosyluronic acid)-2-acetamido-2-deoxy-D-galactose => 5-Dehydro-4-deoxy-D-glucuronate + N-acetyl-D-galactosamine (rxn41826)
mupirate (cpd34167): formula C10H17O3, charge -1, mass 185.242; SMILES C[C@H](O)[C@H](C)/C=C/C[C@H](C)C(=O)[O-]; InChIKey QHHZGNNESYZNSV-HKMLNRKSSA-M; synonyms mupiric acid; MetaCyc CPD-21456